Cysteine-Dependent Peptide Cyclase with Broad Substrate Tolerance Enables Chemoenzymatic Synthesis of Macolacin Analogs
A Cysteine-Dependent Peptide Cyclase with Broad Substrate
Tolerance Enables Chemoenzymatic Synthesis of Macolacin Analogs. Miyu Morohashi, et al. ACS Chem Biol. 2026 May 22;21(6). PMC13288461, F2

Proposed biosynthetic pathway of macolacin
